A drug

Properties:
Formula: C17H19NO3
Exact mass: 285.1365
Mol weight: 285.34
Source: Papaver somniferum

Efficacy:
Analgesic (narcotic), Opioid receptor agonist

Targets:
OPRM1

Pathways of the targets:
Neuroactive ligand-receptor interaction (hsa04080)

Metabolism:
Enzyme: UGT

Class:
Neuropsychiatric agent
DG01564  Opioid receptor agonist
DG01563  mu-Opioid receptor agonist
Analgesic
DG01984  Opioid analgesics
Metabolizing enzyme substrate
DG02924  UGT substrate

Name of this drug: Morphine (BAN)
KEGG drug D08233
Also called: Morfina Dosa (TN); Substitol (TN)

Classification:
Anatomical Therapeutic Chemical (ATC) classification > N NERVOUS SYSTEM > N02 ANALGESICS > N02A OPIOIDS > N02AA Natural opium alkaloids > N02AA01 Morphine
Drug groups > Neuropsychiatric agent > DG01564  Opioid receptor agonist > DG01563  mu-Opioid receptor agonist > DG00810  Morphine
Drug groups > Analgesic > DG01984  Opioid analgesics > DG00810  Morphine
Drug groups > Metabolizing enzyme substrate > DG02924  UGT substrate > DG00810  Morphine
Target-based classification of drugs > G Protein-coupled receptors > Rhodopsin family > Opioid > OPRM1
Drug metabolizing enzymes and transporters [br08309.html] > Drug metabolizing enzymes
Prodrugs [br08324.html]
Narcotics and psychotropics in Japan [br08308.html] > Narcotics by Control Act Article 2 Table 1 (76 substances)
Narcotics and psychotropics in Japan [br08308.html] > Opium and Cannabis

Comment:
Opium alkaloid
Same as: C01516
ATC code: N02AA01
Chemical structure group: DG00810
Product (DG00810): D00842<JP/US> D02271<JP>

Cross-references:
CAS: 57-27-2
PubChem: 96024921
ChEBI: 17303
PDB-CCD: MOI[PDBj]
LigandBox: D08233
NIKKAJI: J2.323J
